PWP2 (Homo sapiens): relations recorded in Comparative Toxicogenomics Database
Gene-to-gene relations here were derived automatically, often by joining two papers through a shared chemical. They need not mean that one gene acts on the other.

PWP2 has its expression controlled by FGF2 [PMID 37664457].
PWP2 is affected by 17beta-estradiol [PMID 16705744, 22574217, 23019147, 31614463]; 2-palmitoylglycerol [PMID 37199045]; 4,4'-sulfonyldiphenol [PMID 31601247]; CGP 52608 [PMID 28238834]; Copper [PMID 20971185]; FR900359 [PMID 37730182]; Resveratrol [PMID 23557933]; all-trans-retinoic acid [PMID 33167477]; benzatropine [PMID 34122009]; benzo[a]pyrene [PMID 22228805, 26238291]; caffeine [PMID 35688186]; cisplatin [PMID 27594783]; clozapine [PMID 34122009]; cobalt dichloride [PMID 19320972]; coumarin [PMID 35688186]; ethyl methanesulfonate [PMID 23649840]; formaldehyde [PMID 23649840]; fulvestrant [PMID 31601247]; genistein [PMID 16705744, 23019147]; methyl methanesulfonate [PMID 23649840]; nickel atom [PMID 25583101]; potassium chromate [PMID 22714537]; quercetin [PMID 15309432]; ribonucleotide; sodium arsenite [PMID 20371982].
PWP2 is affected by sunitinib [PMID 31533062].
PWP2 is in a complex with RORA.